IQCN
Organism: Homo sapiens
Identifier: Q9H0B3
Protein name: IQ domain-containing protein N

Regulation collected from pathway and interaction resources:
1. ATM (Serine-protein kinase ATM) acts on IQCN [SPIKE; PMID 17525332]
2. Binding partners, no direction known: CALM1 [IntAct, SPIKE; PMID 16189514, 25416956, 17145710]; CALM2 [HPRD, IntAct, SPIKE; PMID 16189514, 25416956]; CALM3 [IntAct, SPIKE; PMID 16189514, 25416956]; CALML3 [HPRD, IntAct, SPIKE; PMID 16189514, 25416956]; LZTS2 [HINT, IntAct; PMID 33961781, 25416956]; PLSCR1 [HPRD, SPIKE; PMID 16189514, 16713569]; TRIP6 [HPRD, SPIKE; PMID 16189514, 16713569]

Intercellular roles and location: intracellular, transmembrane